L-methionine salvage from L-homocysteine
Source: HumanCyc, through Pathway Commons. Organism: Homo sapiens.
Genes (3): BHMT, BHMT2, MTR
Small molecules (6): L-homocysteine zwitterion; L-methionine zwitterion; N,N-dimethylglycine zwitterion; S-methyl-L-methionine zwitterion; glycine betaine; tetrahydrofolyl-poly(glutamic acid) macromolecule
Pathway Commons derived these pairs by rule from the database's reactions. Any PMIDs belong to those reactions, and may not test the pair.

Network:
- glycine betaine is consumed under control of BHMT [PMID 8798461, 9281325, 18230605, 18457970, 23665415].
- L-homocysteine zwitterion is consumed under control of BHMT2 [PMID 18230605]; BHMT [PMID 8798461]; MTR [PMID 2407589, 9013615].
- S-methyl-L-methionine zwitterion is consumed under control of BHMT2 [PMID 18230605].
- glycine betaine is used to produce L-methionine zwitterion, N,N-dimethylglycine zwitterion [PMID 18457970].
- L-homocysteine zwitterion is used to produce L-methionine zwitterion, N,N-dimethylglycine zwitterion, tetrahydrofolyl-poly(glutamic acid) macromolecule.
- S-methyl-L-methionine zwitterion is used to produce L-methionine zwitterion.
- BHMT controls production of L-methionine zwitterion, N,N-dimethylglycine zwitterion [PMID 8798461, 18457970].
- BHMT2 controls production of L-methionine zwitterion [PMID 18230605].
- MTR controls production of L-methionine zwitterion, tetrahydrofolyl-poly(glutamic acid) macromolecule [PMID 2407589, 9013615].
- glycine betaine reacts with L-homocysteine zwitterion.
- L-homocysteine zwitterion reacts with S-methyl-L-methionine zwitterion.